Possible Homo sapiens genes, matched automatically to the figure's text: LGSN, GYPE, NANS, FBN1, MOGS

Caption: a | The illustration on the left is of a crayfish species, Procambarus clarkii. The crayfish escapes from potential threats by producing a rapid tail-flip response. Mechanoreceptors lining its abdomen detect events in the water column and elicit the escape behaviour. Corollary discharge (CD) signals of movement commands protect the afferents to the mechanosensory escape system from maladaptive activation and desensitization. The schematic on the right depicts the circuitry that is involved in producing the crayfish’s tail-flip response. Mechanical information enters the system through sensory afferents (SAs) and reaches the lateral giants (LGs) by way of sensory interneurons (SIs). The LGs communicate with segmental giants (SGs) and movement generators (MoGs) that activate flexor muscles in the abdomen. CD interneurons (CDIs) are activated by the SGs and convey signals to primary afferent depolarization interneurons (PADIs) that inhibit the SAs. This transient inhibition briefly silences the mechanosensory pathway and prevents tail-flip-induced reafference from generating further tail flips. Part c shows a circuit that represents an example of CD signals that originate from a lower motor cortical area and target sensory neurons at an early stage of the processing stream. b | The illustration on the left is of a cricket species, Gryllus bimaculatus. Crickets communicate with one another by chirping. Chirps are generated by rubbing their forewings together, a process that is known as stridulation. CDs of the wingbeats phasically inhibit components of the auditory system and prevent saturation and desensitization. The schematic of the cricket thorax on the right depicts how CD coordinates the ‘song’ and auditory systems. The activity of the central pattern generator (CPG) drives the wing motor neurons (MNs) that produce song (musical notes). Signals are routed concurrently from the CPGs to the CDIs. Collaterals of the CDIs synapse on to the axon terminals of auditory primary afferents and on to the cell bodies of auditory interneurons (ANs) in the prothorax. CPG-induced CDI activity rhythmically imposes and lifts an inhibitory gate on the auditory systems and restricts auditory traffic from the tympanum. Part c shows how, for the system in part b, the point of contact between the motor and sensory systems is at the lower levels of the idealized sensorimotor circuit.
Paper: Corollary discharge across the animal kingdom. Trinity B. Crapse, et al. Nat Rev Neurosci. ;9(8):587-600. PMC5153363, Figure 4
Pathway figure: Corollary discharge across the animal kingdom
